Wnt-/-Beta-catenin signaling pathway
Wnt-/-β-catenin pathway signaling in human hepatocellular carcinoma. Jaques Waisberg, et al. World J Hepatol. 2015 Nov 18;7(26):2631-2635. PMC4651907, Figure 1

Wnt-/-β-catenin signaling pathway. A: APC protein, axin, and GSK-3 that forms the complex destruction of the β-catenin protein in the proteasome; B: Wnt binds to Frizzled and LRP receptors, dissolving the destruction-complex, which results in an increase of β-catenin in the cytoplasm and nucleus. β-catenin forms a binding complex with the transcription factor LEF-/-TCF proteins to promote the activation of target genes. LRP: Lipoprotein receptor; Dvl: Dishevelled; APC: Adenomatous polyposis coli; GSK3: Glycogen synthase kinase 3; LET/TCF: Lymphoid enhancer factor/T-cell factor.

Possible Homo sapiens genes, matched automatically to the figure's text: FZD7, FZD8, CTNNB1, AXIN2, WNT7B, WNT8A, WNT8B, WNT2, FZD2, WNT3, WNT4, AXIN1, FZD6, WNT7A, DVL2, FZD10, DVL3, DVL1, FZD5, WNT5A, WNT1, WNT2B, FZD4, GSK3B, APC, WNT3A, GSK3A, WNT9A, WNT16, FZD9, WNT6, WNT5B, WNT9B, WNT11, FZD3, FZD1, WNT10A, WNT10B
